Level of organisation: Tissue
Component: process Microvesicular hepatic steatosis (HP:0001414), action increased
Upstream events: Occurrence, Cytoplasmic vacuolization (hepatocyte); Occurrence, Ballooning degeneration (hepatocyte); Occurrence, Cytoplasmic vacuolization (Bile duct cell); Occurrence, Cytoplasmic vacuolization (kupffer cell)
Downstream events: Formation, Liver fibrosis

Name: Induction, Microvesicular fat
Key event 838, AOP-Wiki

Part of:
- Phospholipase A2 (LPLA2) inhibitors leading to hepatotoxicity (AOP 130, as key event)